Pathway: glycerophospholipid metabolism
Organism: Geobacillus thermodenitrificans (strain NG80-2)

Class: Membrane lipid metabolism

Member: Glycerol-3-phosphate dehydrogenase [NAD(P)+], gene gpsA (GTNG_2153), UniProt A4IQA1, EC 1.1.1.94
  dihydroxyacetone phosphate + NADH + H(+) => sn-glycerol 3-phosphate + NAD(+) [RHEA:11092]
  dihydroxyacetone phosphate + NADPH + H(+) => sn-glycerol 3-phosphate + NADP(+) [RHEA:11096]
  Location: Cytoplasm
  Evidence for the pathway: by sequence model
Member: Heptaprenylglyceryl phosphate synthase, gene pcrB (GTNG_0254), UniProt A4IJY4, EC 2.5.1.n9
  sn-glycerol 1-phosphate + all-trans-heptaprenyl diphosphate = 3-heptaprenyl-sn-glycero-1-phosphate + diphosphate [RHEA:33495]
  Cofactors: Mg(2+)
  Evidence for the pathway: by sequence model
